Pathway: CTP biosynthesis via de novo pathway
Organism: Phenylobacterium zucineum (strain HLK1)

Class: Pyrimidine metabolism

Sub-pathway: CTP from UDP
Step 2 of 2: CTP synthase, gene pyrG (PHZ_c1751), UniProt B4RBW5, EC 6.3.4.2
  UTP + L-glutamine + ATP + H2O = CTP + L-glutamate + ADP + phosphate + 2 H(+) [RHEA:26426]
  L-glutamine + H2O = L-glutamate + NH4(+) [RHEA:15889]
  UTP + NH4(+) + ATP = CTP + ADP + phosphate + 2 H(+) [RHEA:16597]
  Regulation: Allosterically activated by GTP, when glutamine is the substrate; GTP has no effect on the reaction when ammonia is the substrate. The allosteric effector GTP functions by stabilizing the protein conformation that binds the tetrahedral intermediate(s) formed during glutamine hydrolysis. Inhibited by the product CTP, via allosteric rather than competitive inhibition.
  Evidence for the pathway: by sequence model
